2-methylanthracene
Rattus norvegicus, Comparative Toxicogenomics Database, MeSH C051247

2-methylanthracene results in increased activity of protein:
- Ahr (PMID 17941746)

Interactions in context:
- [2-methylanthracene results in increased activity of AHR protein] which results in increased expression of CYP1A1 mRNA (PMID 17941746)
